Reaction: Tetracenomycin D3 <=> Tetracenomycin D1
KEGG reaction R06710

## Equation
Tetracenomycin D3 <=> Tetracenomycin D1

## Compounds
* Tetracenomycin D3 (C12368, C20H12O8)
* Tetracenomycin D1 (C12376, C19H12O6)

## Substrate-product pairs
* Tetracenomycin D3 / Tetracenomycin D1 (RC00569)

## Pathways
* Biosynthesis of type II polyketide products (map01057)
